Pathway figure: Hypothesized descending pathway for translating emotional states or appetitive need for food, salt or water into goal-directed motor tasks
Paper: Inputs to the ventrolateral bed nucleus of the stria terminalis. Jung-Won Shin, et al. J Comp Neurol. ;511(5):628-657. PMC2748802, F18
Possible Homo sapiens genes, matched automatically to the figure's text: ARC, NTS, SI

Caption: Hypothesized descending pathway for translating emotional states or appetitive need for food, salt or water into goal-directed motor tasks. Representative afferents to the BSTvl that are implicated in detecting changes in nutrient status and energy balance are shown at top. Information from these sites is integrated by neurons within the BSTvl, which project densely to the dorsal substantia innominata (SI), among other sites (). Next, major efferent projections from neurons in the SI target the reticular formation and pedunculopontine nucleus in the midbrain (). Neurons in these sites stimulate motor behavior and autonomic activation via indirect projections through the medullary reticular formation and direct projections to the spinal cord (see references in Discussion). These serial projections (BSTvl → SI → midbrain reticular formation / PPT → medullary reticular formation → spinal cord) represent a likely output channel for the modulation of somatomotor and autonomic function, and likely play an important role in driving behaviors such as foraging for salt, water, and/or food in response to or in combination with emotional states.
